VirX1, Flavin-dependent halogenase (MITE MITE0000476; uniprot UPI00126783B3)

Cofactors: FAD, NAD
Aryl halogenation of various substrates through viral enzymes. MIBig has currently no viral gen clusters in its repository. No specific flavinreductase was identified. PrnF was used instead. PDB ID: 6QGM. Very poor chlorinating activity.

Reaction 1: halogenation. Halogenation of 6-Azaindole yielding 3-Iodo-6-Azaindole
  c1cc2cc[nH]c2cn1 => Ic1c[nH]c2cnccc12 [intermediate]
  reaction SMARTS: [#6:1]1:[#6:5]2:[#6:6]:[#6:7]:[#7:8]:[#6:9]:[#6:4]:2:[#7:3]:[#6:2]:1>>[#6:1]1(-I):[#6:5]2:[#6:6]:[#6:7]:[#7:8]:[#6:9]:[#6:4]:2:[#7:3]:[#6:2]:1
  evidence: Heterologous expression, In vitro assay; doi:10.1038/s41557-019-0349-z
Reaction 2: halogenation. Halogenation of 6-Azaindole yielding 3-Bromo-6-Azaindole
  c1cc2cc[nH]c2cn1 => Brc1c[nH]c2cnccc12 [intermediate]
  reaction SMARTS: [#6:1]1:[#6:5]2:[#6:6]:[#6:7]:[#7:8]:[#6:9]:[#6:4]:2:[#7:3]:[#6:2]:1>>[#6:1]1(-Br):[#6:5]2:[#6:6]:[#6:7]:[#7:8]:[#6:9]:[#6:4]:2:[#7:3]:[#6:2]:1
  evidence: Heterologous expression, In vitro assay; doi:10.1038/s41557-019-0349-z
Reaction 3: halogenation. Halogenation of 5-Amino-3-methyl-1-phenylpyrazole yielding 5-Amino-4-iodo-3-methyl-1-phenylpyrazole.
  Cc1cc(N)n(-c2ccccc2)n1 => Cc1nn(-c2ccccc2)c(N)c1Cl (The regiochemistry was confirmed by comparing the synthesized products with theoretical predictions.)
  reaction SMARTS: [#6:1]-[#6:2]1:[#6:6]:[#6:5](-[#7:7]):[#7:4](-[#6:8]2:[#6:13]:[#6:12]:[#6:11]:[#6:10]:[#6:9]:2):[#7:3]:1>>[#6:1]-[#6:2]1:[#6:6](-[Cl]):[#6:5](-[#7:7]):[#7:4](-[#6:8]2:[#6:9]:[#6:10]:[#6:11]:[#6:12]:[#6:13]:2):[#7:3]:1
  evidence: Heterologous expression, In vitro assay; doi:10.1038/s41557-019-0349-z
Reaction 4: halogenation. Halogenation of 5-Amino-3-methyl-1-phenylpyrazole yielding 5-Amino-4-bromo-3-methyl-1-phenylpyrazole.
  Cc1cc(N)n(-c2ccccc2)n1 => Cc1nn(-c2ccccc2)c(N)c1Br (The regiochemistry was confirmed by comparing the synthesized products with theoretical predictions.)
  reaction SMARTS: [#6:1]-[#6:2]1:[#6:6]:[#6:5](-[#7:7]):[#7:4](-[#6:8]2:[#6:13]:[#6:12]:[#6:11]:[#6:10]:[#6:9]:2):[#7:3]:1>>[#6:1]-[#6:2]1:[#6:6](-Br):[#6:5](-[#7:7]):[#7:4](-[#6:8]2:[#6:9]:[#6:10]:[#6:11]:[#6:12]:[#6:13]:2):[#7:3]:1
  evidence: Heterologous expression, In vitro assay; doi:10.1038/s41557-019-0349-z
Reaction 5: halogenation. Halogantion of pindolol yielding 3-Iodo pindolol.
  CC(C)NC[C@H](O)COc1cccc2[nH]ccc12 => CC(C)NC[C@H](O)COc1cccc2[nH]cc([125I])c12 (The regiochemistry was confirmed by comparing the synthesized products with theoretical predictions.)
  reaction SMARTS: [#6:1]-[#6:2](-[#7:4]-[#6:5]-[#6@:6](/[#8:18])-[#6:7]-[#8:8]-[#6:9]1:[#6:14]2:[#6:15]:[#6:16]:[#7:17]:[#6:13]:2:[#6:12]:[#6:11]:[#6:10]:1)-[#6:3]>>[#6:3]-[#6:2](-[#7:4]-[#6:5]-[#6@:6](/[#8:18])-[#6:7]-[#8:8]-[#6:9]1:[#6:14]2:[#6:15](-[I;125]):[#6:16]:[#7:17]:[#6:13]:2:[#6:12]:[#6:11]:[#6:10]:1)-[#6:1]
  evidence: Heterologous expression, In vitro assay; doi:10.1038/s41557-019-0349-z
Reaction 6: halogenation. Halogenation of pindolol yielding 3-Bromo pindolol.
  CC(C)NC[C@H](O)COc1cccc2[nH]ccc12 => CC(C)NC[C@H](O)COc1cccc2[nH]cc(Br)c12 (The regiochemistry was confirmed by comparing the synthesized products with theoretical predictions.)
  reaction SMARTS: [#6:1]-[#6:2](-[#7:4]-[#6:5]-[#6@:6](/[#8:18])-[#6:7]-[#8:8]-[#6:9]1:[#6:14]2:[#6:15]:[#6:16]:[#7:17]:[#6:13]:2:[#6:12]:[#6:11]:[#6:10]:1)-[#6:3]>>[#6:3]-[#6:2](-[#7:4]-[#6:5]-[#6@:6](/[#8:18])-[#6:7]-[#8:8]-[#6:9]1:[#6:14]2:[#6:15](-[Br;125]):[#6:16]:[#7:17]:[#6:13]:2:[#6:12]:[#6:11]:[#6:10]:1)-[#6:1]
  evidence: Heterologous expression, In vitro assay; doi:10.1038/s41557-019-0349-z
Reaction 7: halogenation. Halogenation of isoquinolin-6-ol yielding 5-Iodo-isoquinolin-6-ol
  Oc1ccc2cnccc2c1 => Oc1ccc2c(I)nccc2c1 (The regiochemistry was confirmed by comparing the synthesized products with theoretical predictions.)
  reaction SMARTS: [#6:1]1:[#6:10](-[#8:11]):[#6:9]:[#6:4]2:[#6:5]:[#6:6]:[#7:7]:[#6:8]:[#6:3]:2:[#6:2]:1>>[#6:1]1:[#6:10](-[#8:11]):[#6:9]:[#6:4]2:[#6:5]:[#6:6]:[#7:7]:[#6:8](-I):[#6:3]:2:[#6:2]:1
  evidence: Heterologous expression, In vitro assay; doi:10.1038/s41557-019-0349-z
Reaction 8: halogenation. Halogenation of isoquinolin-6-ol yielding 5-Bromo-isoquinolin-6-ol
  Oc1ccc2cnccc2c1 => Oc1ccc2c(Br)nccc2c1 (The regiochemistry was confirmed by comparing the synthesized products with theoretical predictions.)
  reaction SMARTS: [#6:1]1:[#6:10](-[#8:11]):[#6:9]:[#6:4]2:[#6:5]:[#6:6]:[#7:7]:[#6:8]:[#6:3]:2:[#6:2]:1>>[#6:1]1:[#6:10](-[#8:11]):[#6:9]:[#6:4]2:[#6:5]:[#6:6]:[#7:7]:[#6:8](-Br):[#6:3]:2:[#6:2]:1
  evidence: Heterologous expression, In vitro assay; doi:10.1038/s41557-019-0349-z
Reaction 9: halogenation. Halogenation of 5-Amino-3-methylisoxazole yielding 5-Amino-4-iodo-3-methylisoxazole
  Cc1cc(N)on1 => Cc1noc(N)c1I (The regiochemistry was confirmed by comparing the synthesized products with theoretical predictions.)
  reaction SMARTS: [#6:1]-[#6:2]1:[#6:6]:[#6:5](-[#7:7]):[#8:4]:[#7:3]:1>>[#6:1]-[#6:2]1:[#6:6](-I):[#6:5](-[#7:7]):[#8:4]:[#7:3]:1
  evidence: Heterologous expression, In vitro assay; doi:10.1038/s41557-019-0349-z
Reaction 10: halogenation. Halogenation of quinolin-6-ol yielding 5-Iodoquinolin-6-ol
  Oc1ccc2ncccc2c1 => Oc1ccc2ncccc2c1I (The regiochemistry was confirmed by comparing the synthesized products with theoretical predictions.)
  reaction SMARTS: [#6:1]1:[#6:11]:[#7:10]:[#6:4]2:[#6:5]:[#6:6]:[#6:7](-[#8:9]):[#6:8]:[#6:3]:2:[#6:2]:1>>[#6:1]1:[#6:11]:[#7:10]:[#6:4]2:[#6:5]:[#6:6]:[#6:7](-[#8:9]):[#6:8](-I):[#6:3]:2:[#6:2]:1
  evidence: Heterologous expression, In vitro assay; doi:10.1038/s41557-019-0349-z
Reaction 11: halogenation. Halogenation of quinolin-6-ol yielding 5-Bromooquinolin-6-ol
  Oc1ccc2ncccc2c1 => Oc1ccc2ncccc2c1Br (The regiochemistry was confirmed by comparing the synthesized products with theoretical predictions.)
  reaction SMARTS: [#6:1]1:[#6:11]:[#7:10]:[#6:4]2:[#6:5]:[#6:6]:[#6:7](-[#8:9]):[#6:8]:[#6:3]:2:[#6:2]:1>>[#6:1]1:[#6:11]:[#7:10]:[#6:4]2:[#6:5]:[#6:6]:[#6:7](-[#8:9]):[#6:8](-Br):[#6:3]:2:[#6:2]:1
  evidence: Heterologous expression, In vitro assay; doi:10.1038/s41557-019-0349-z
Reaction 12: halogenation. Halogenation of 6-amino-quinolin yielding 6-amino-5-Iodoquinolin
  Nc1ccc2ncccc2c1 => Nc1ccc2ncccc2c1I (The regiochemistry was confirmed by comparing the synthesized products with theoretical predictions.)
  reaction SMARTS: [#6:1]1:[#6:11]:[#7:10]:[#6:4]2:[#6:5]:[#6:6]:[#6:7](-[#7]):[#6:8]:[#6:3]:2:[#6:2]:1>>[#6:1]1:[#6:11]:[#7:10]:[#6:4]2:[#6:5]:[#6:6]:[#6:7](-[#7]):[#6:8](-I):[#6:3]:2:[#6:2]:1
  evidence: Heterologous expression, In vitro assay; doi:10.1038/s41557-019-0349-z
Reaction 13: halogenation. Halogenation of 8-aminoquinoline yielding 5-Iodo-8-aminoquinoline
  Nc1cccc2cccnc12 => Nc1ccc(I)c2cccnc12 (The regiochemistry was confirmed by comparing the synthesized products with theoretical predictions.)
  reaction SMARTS: [#6:1]1:[#6:10]:[#7:9]:[#6:8]2:[#6:3](:[#6:4]:[#6:5]:[#6:6]:[#6:7]:2-[#7:11]):[#6:2]:1>>[#6:1]1:[#6:10]:[#7:9]:[#6:8]2:[#6:3](:[#6:4](-I):[#6:5]:[#6:6]:[#6:7]:2-[#7:11]):[#6:2]:1
  evidence: Heterologous expression, In vitro assay; doi:10.1038/s41557-019-0349-z

References: doi:10.1038/s41557-019-0349-z